Compound: Bakankoside
KEGG compound C09914

## Properties
Formula: C16H23NO8
Exact mass: 357.1424
Mol weight: 357.36

## Cross-references
CAS: 1398-17-0
PubChem: 12100
KNApSAcK: C00001963
NIKKAJI: J14.362F
